A compound

Properties:
Formula: C22H24N2O9. HCl
Exact mass: 496.1249
Mol weight: 496.89

Name of this compound: Oxytetracycline hydrochloride
KEGG compound C13055
Also called: OTC

Comment:
Same as: D01596

Cross-references:
CAS: 2058-46-0
PubChem: 585120
ChEBI: 31953
J-GLOBAL: J203.665G
